amonafide
Simiiformes sp., Comparative Toxicogenomics Database, MeSH C037020

Effects on cell and tissue processes:
- amonafide results in increased nucleic acid phosphodiester bond hydrolysis, in Cell Line, Transformed (PMID 2550774)
